Disease: Childhood-onset neurodegeneration with progressive microcephaly
KEGG disease H02808
Category: Congenital malformation

Childhood-onset neurodegeneration with progressive microcephaly (CONPM) is a novel severe neurodegenerative disease with microcephaly, hypotonia, and severe intellectual disability. It has been reported that mutations in DTYMK cause this disease. DTYMK encodes deoxythymidine monophosphate kinase, a key enzyme in dTTP nucleotide metabolism.

Genes
  DTYMK (deoxythymidylate kinase)

Classification
  Human diseases in ICD-11 classification > 20 Developmental anomalies > Multiple developmental anomalies or syndromes > LD20  Syndromes with central nervous system anomalies as a major feature

Cross-references
  ICD-11: LD20.2
  OMIM: 619847

References
  Lam CW et al. Deoxythymidylate kinase, DTYMK, is a novel gene for mitochondrial DNA depletion syndrome. Clin Chim Acta 496:93-99 (2019) doi:10.1016/j.cca.2019.06.028
  Vanoevelen JM et al. DTYMK is essential for genome integrity and neuronal survival. Acta Neuropathol 143:245-262 (2022) doi:10.1007/s00401-021-02394-0
